# Gpx7, glutathione peroxidase 7 (Rattus norvegicus)

Lipid-related gene in the LIPID MAPS Proteome Database (LMP013156). Gene ID 298376. UniProt D3ZQI1.

Alternate names: glutathione peroxidase 7;
Map Location: 5q35
Similarity: Belongs to the glutathione peroxidase family
KEGG pathways: Arachidonic acid metabolism; Glutathione metabolism; Thyroid hormone synthesis
Reactome pathways: Cellular responses to stress; Detoxification of Reactive Oxygen Species
GO function: glutathione peroxidase activity (IEA)
GO process: response to oxidative stress (IEA)
GO component: endoplasmic reticulum (IEA)
Domains: Glutathione peroxidase; Glutathione peroxidase active site; Glutathione peroxidase conserved site; Glutathione peroxidase Gpx7, putative; Thioredoxin-like fold